# The Potassium Channel Regulatory Protein Sup-10 (Sup-10) Family (TC 8.A.119)

Transporter Classification Database family. Class 8: Accessory Factors Involved in Transport; subclass 8.A: Auxiliary transport proteins.

The Potassium Channel Regulatory Protein Sup-10 (Sup-10) Family The proteins within this family seem to have multiple functions. One of these is to coordinate muscle contraction as a regulatory subunit of nonessential potassium channel complexes such as the Sup-9 K+ channel of C. elegans (TC# 1.A.1.9.7). It also forms a complex with MFS protein Unc-93 which may also play a regulatory role in this complex (de la Cruz et al. 2003).